Source: MetaCyc pathway diagram

Processes:
1. UDP-α-D-glucose + quercetin => quercetin-3-glucoside + H+ + UDP
   catalysed by: quercetin-O-glucosyltransferase; flavonol 3-O-glucosyltransferase; flavonoid 3-O-glucosyltransferase; flavonol 3-O-glucosyltransferase (inhibited by diethylpyrocarbonate, 2,4-dinitrobenzenesulfonyl chloride, Zn2+, UDP, diacetyl, 5,5'-dithio-bis-2-nitrobenzoate, 1-fluoro-2,4-dinitrobenzene, Fe2+, Cu2+, tetranitromethane, N-bromosuccinimide); quercetin-3-O-glucosyltransferase; flavonol 3-O-glucosyltransferase (inhibited by UDP); hydroxybenzoate UDP-glucosyltransferase / quercetin UDP-glucosyltransferase; AT4g01070
2. quercetin-3-glucoside + UDP-α-D-glucose => quercetin 3,4'-O-diglucoside + UDP
   catalysed by: quercetin-O-glucosyltransferase
3. UDP-α-D-glucose + quercetin-3-glucoside => UDP + quercetin 3,7-O-diglucoside
   catalysed by: quercetin-7-O-glucosyltransferase; quercetin-O-glucosyltransferase; flavonol 3-O-glucosyltransferase
4. quercetin + UDP-α-D-glucose => quercetin 7-O-glucoside + H+ + UDP
   catalysed by: flavonol 7-O-glucosyltransferase / abscisic acid glucosyltransferase; flavonol 3-O-glucosyltransferase; quercetin-O-glucosyltransferase; flavonol 7O-glucosyltransferase; flavonol 7-O-glucosyltransferase (needs or is activated by potassium cyanide, Ca2+, Mg2+) (inhibited by Cu2+, Fe2+, Hg2+, Co2+, N-ethylmaleimide, p-hydroxymercuribenzoate)
5. quercetin 7-O-glucoside + UDP-α-D-glucose => quercetin 3,7-O-diglucoside + UDP
6. UDP-α-D-glucose + quercetin => quercetin 4'-O-glucoside + H+ + UDP
   catalysed by: quercetin-4'-O-glucosyltransferase (inhibited by p-chloromercuribenzoate, Cu2+); quercetin-O-glucosyltransferase; quercetin-4'-O-glucosyltransferase
7. UDP-α-D-glucose + quercetin 4'-O-glucoside => UDP + quercetin 3,4'-O-diglucoside
   catalysed by: quercetin-O-glucosyltransferase

This is the pathway quercetin glucoside biosynthesis (Allium)

Identifier: PWY-7129
